RNF138 (ring finger protein 138)
Signalling relations curated in SPIKE. Organism: Homo sapiens.

Upstream: ATM regulates (effect not stated) RNF138 by phosphorylation [Matsuoka 2007, PMID 17525332]
Interacts with: TAF9 (IP) [PMID 16713569]; PCBP4 (IP) [PMID 16713569]; QKI (IP) [PMID 16713569]